Clonidine
Rattus norvegicus, Comparative Toxicogenomics Database, MeSH D003000

Clonidine results in increased expression of mRNA:
- Bcl2l1, Comt (PMID 12423672)
- Hsp90aa1, Hspd1 (PMID 10684495)
- Casp3 (PMID 15351510)
- Npy (PMID 1878751)

Clonidine results in increased expression of protein:
- Avp (PMID 7400963)
- Nppa (PMID 18378355)

Clonidine results in increased activity of protein:
- Gal (PMID 10818254)

Clonidine results in increased secretion of protein:
- Gh1 (PMID 15099682)

Clonidine results in decreased expression of mRNA:
- Npy (PMID 1878751)

Clonidine results in decreased expression of protein:
- Pomc (PMID 3039113)

Clonidine results in increased secretion of protein alternative form:
- Pomc (PMID 10898105)

Interactions in context:
- [1,3-dipropyl-8-(2-amino-4-chlorophenyl)xanthine binds to and results in decreased activity of ADORA1 protein] which results in decreased susceptibility to Clonidine (PMID 8987795)
- [5-amino-7-(2-phenylethyl)-2-(2-furyl)pyrazolo(4,3-e)-1,2,4-triazolo(1,5-c)pyrimidine results in decreased activity of ADRA2A protein] which results in decreased susceptibility to Clonidine (PMID 16595736, 17934014)
- ADRA2C results in increased susceptibility to Clonidine (PMID 8987795)
- Cocaine inhibits the reaction [Clonidine results in increased secretion of GH1 protein] (PMID 15099682)
- BRL 44408 inhibits the reaction [Clonidine inhibits the reaction [Zymosan results in increased expression of IFNG protein]] (PMID 16192389)
- Clonidine inhibits the reaction [Zymosan results in increased expression of IFNG protein] (PMID 16192389)
- BRL 44408 inhibits the reaction [Clonidine inhibits the reaction [Zymosan results in increased expression of IL1A protein]] (PMID 16192389)
- Clonidine inhibits the reaction [Zymosan results in increased expression of IL1A protein] (PMID 16192389)
- BRL 44408 inhibits the reaction [Clonidine inhibits the reaction [Zymosan results in increased expression of IL1B protein]] (PMID 16192389)
- Clonidine inhibits the reaction [Zymosan results in increased expression of IL1B protein] (PMID 16192389)
- BRL 44408 inhibits the reaction [Clonidine inhibits the reaction [Zymosan results in increased expression of IL2 protein]] (PMID 16192389)
- Clonidine inhibits the reaction [Zymosan results in increased expression of IL2 protein] (PMID 16192389)
- Yohimbine inhibits the reaction [Clonidine results in decreased expression of NPY mRNA] (PMID 1878751)
- [Naloxone binds to and results in decreased activity of OPRM1 protein] which results in decreased susceptibility to Clonidine (PMID 8987795)
- OPRM1 results in increased susceptibility to Clonidine (PMID 8987795)
- Capsaicin inhibits the reaction [[Clonidine co-treated with Naloxone co-treated with Morphine] results in increased secretion of POMC protein] (PMID 2846107)
- [Clonidine co-treated with Naloxone co-treated with Morphine] results in increased secretion of POMC protein (PMID 2846107)
- Indomethacin inhibits the reaction [Clonidine results in increased secretion of POMC protein alternative form] (PMID 10898105)
- Clonidine inhibits the reaction [Fenfluramine results in increased secretion of PRL protein] (PMID 1678730)
- Clonidine inhibits the reaction [SLC22A3 protein results in increased uptake of 1-Methyl-4-phenylpyridinium] (PMID 9830022)
- Clonidine results in decreased activity of and results in decreased expression of TH protein (PMID 19067675)
- [Clonidine results in decreased activity of and results in decreased expression of TH protein] which results in decreased abundance of Dopamine (PMID 19067675)
- [Clonidine results in decreased activity of and results in decreased expression of TH protein] which results in decreased abundance of Norepinephrine (PMID 19067675)
- Clonidine results in increased activity of and results in increased expression of TH protein (PMID 19067675)
- [Clonidine results in increased expression of TH protein] which results in increased abundance of Epinephrine (PMID 19067675)
- [Clonidine results in increased expression of TH protein] which results in increased abundance of Norepinephrine (PMID 19067675)
- BRL 44408 inhibits the reaction [Clonidine inhibits the reaction [Zymosan results in increased expression of TNF protein]] (PMID 16192389)
- Clonidine inhibits the reaction [Zymosan results in increased expression of TNF protein] (PMID 16192389)

Effects on cell and tissue processes:
- Clonidine results in increased apoptotic DNA fragmentation, in Fetus, Brain Stem (PMID 15351510)
- Clonidine results in increased apoptotic DNA fragmentation, in Brain Stem (PMID 15351510)
- Clonidine results in increased cell death, in Fetus, Brain Stem (PMID 15351510)
- Clonidine results in increased cell death, in Brain Stem (PMID 15351510)
- Clonidine inhibits the reaction [M8OI compound results in decreased cellular metabolic process], in Pancreas, Cell Line (PMID 36603777)
- Clonidine results in decreased choline transport, in Brain, Microvessels, Endothelial Cells, Cell Line (PMID 11406107)
- [Clonidine results in decreased choline transport] which results in decreased uptake of Choline, in Brain, Microvessels, Endothelial Cells, Cell Line (PMID 11406107)
- Clonidine affects inhibitory postsynaptic potential, in Paraventricular Hypothalamic Nucleus, Neurons (PMID 15356178)
- Clonidine inhibits the reaction [pitressin tannate results in decreased positive regulation of urine volume], in Urine (PMID 7400963)
- Clonidine results in increased positive regulation of urine volume, in Kidney (PMID 1999276, 7076854)
- Clonidine results in increased positive regulation of urine volume, in Urine (PMID 7400963)
- Phenoxybenzamine inhibits the reaction [Clonidine results in increased positive regulation of urine volume], in Urine (PMID 7400963)
- Streptozocin inhibits the reaction [Clonidine results in increased positive regulation of urine volume], in Kidney (PMID 1999276)
- Cimetidine inhibits the reaction [Clonidine results in decreased regulation of blood pressure], in Blood Vessels (PMID 2862255)
- Clonidine affects regulation of blood pressure, in Cardiovascular System (PMID 1171051, 1700217, 495114)
- Clonidine inhibits the reaction [Cocaine results in increased regulation of blood pressure], in Cardiovascular System (PMID 10433872)
- Clonidine inhibits the reaction [Phentolamine results in increased regulation of blood pressure], in Cardiovascular System (PMID 6106541)
- Clonidine inhibits the reaction [Yohimbine results in increased regulation of blood pressure], in Cardiovascular System (PMID 6106541)
- Clonidine results in decreased regulation of blood pressure, in Cardiovascular System (PMID 10433872, 19067675, 2855330)
- Clonidine results in decreased regulation of blood pressure, in Blood Vessels (PMID 227508, 2862255)
- Clonidine results in increased regulation of blood pressure, in Cardiovascular System (PMID 6619828)
- Clonidine results in increased regulation of blood pressure, in Blood Vessels (PMID 525373)
- Cocaine affects the reaction [Clonidine affects regulation of blood pressure], in Cardiovascular System (PMID 1171051)
- Ethanol inhibits the reaction [Clonidine results in decreased regulation of blood pressure], in Cardiovascular System (PMID 7995640)
- Guanethidine affects the reaction [Clonidine affects regulation of blood pressure], in Cardiovascular System (PMID 1171051)
- Haloperidol inhibits the reaction [Clonidine results in increased regulation of blood pressure], in Cardiovascular System (PMID 6619828)
- Imipramine affects the reaction [Clonidine affects regulation of blood pressure], in Cardiovascular System (PMID 1171051)
- Naloxone inhibits the reaction [Clonidine results in decreased regulation of blood pressure], in Blood Vessels (PMID 227508)
- Tyramine inhibits the reaction [Clonidine affects regulation of blood pressure], in Cardiovascular System (PMID 1171051)
- Clonidine affects regulation of heart rate, in Cardiovascular System (PMID 1700217, 495114)
- Clonidine inhibits the reaction [Phentolamine results in increased regulation of heart rate], in Heart (PMID 6106541)
- Clonidine inhibits the reaction [Yohimbine results in increased regulation of heart rate], in Heart (PMID 6106541)
- Clonidine results in decreased regulation of heart rate, in Heart (PMID 227508, 6460557)
- Clonidine results in decreased regulation of heart rate, in Cardiovascular System (PMID 7050735, 8150809, 8827948)
- Naloxone inhibits the reaction [Clonidine results in decreased regulation of heart rate], in Heart (PMID 227508)
- Clonidine results in increased regulation of nervous system process, in Hippocampus (PMID 3211905)
- Clonidine results in increased renal sodium excretion, in Kidney (PMID 1999276)
- Streptozocin inhibits the reaction [Clonidine results in increased renal sodium excretion], in Kidney (PMID 1999276)
- Carteolol promotes the reaction [Clonidine inhibits the reaction [Phenylephrine results in increased vasoconstriction]], in Mesenteric Arteries (PMID 7479530)
- Clonidine inhibits the reaction [Norepinephrine results in increased vasoconstriction], in Kidney (PMID 2575885)
- Clonidine inhibits the reaction [Norepinephrine results in increased vasoconstriction], in Carotid Arteries (PMID 1974660)
- Clonidine inhibits the reaction [Phenylephrine results in increased vasoconstriction], in Mesenteric Arteries (PMID 7479530)
- Clonidine promotes the reaction [Tryptamines analog results in increased vasoconstriction], in Cardiovascular System (PMID 3477130)
- Clonidine results in increased vasoconstriction, in Aorta (PMID 2575885)
- Clonidine results in increased vasoconstriction, in Hindlimb (PMID 6088827)
- Nicardipine inhibits the reaction [Clonidine promotes the reaction [Tryptamines analog results in increased vasoconstriction]], in Cardiovascular System (PMID 3477130)
- Prazosin inhibits the reaction [Clonidine promotes the reaction [Tryptamines analog results in increased vasoconstriction]], in Cardiovascular System (PMID 3477130)
- Yohimbine inhibits the reaction [Clonidine results in increased vasoconstriction], in Hindlimb (PMID 6088827)
- Clonidine results in increased vasodilation, in Kidney (PMID 10622206)
- Clonidine results in increased vasodilation, in Mesenteric Arteries (PMID 15910805)
- Yohimbine inhibits the reaction [Clonidine results in increased vasodilation], in Mesenteric Arteries (PMID 15910805)
